Curated chemical-gene interactions, Comparative Toxicogenomics Database (part 4 of 8)
Organism: Homo sapiens

- MIAT results in decreased susceptibility to the compound (PMID 37132394)
- TAF1 protein affects the reaction [MIAT results in decreased susceptibility to the compound] (PMID 37132394)
- MICB protein results in increased susceptibility to the compound (PMID 16734730)
- MIR874 mRNA results in increased susceptibility to the compound (PMID 30004169)
- MLEC protein affects the susceptibility to the compound (PMID 16217747)
- [Cisplatin co-treated with the compound] results in decreased expression of MMP1 mRNA (PMID 20705681)
- MMP1 protein affects the susceptibility to the compound (PMID 16217747)
- [Cisplatin co-treated with the compound] results in decreased expression of MMP10 mRNA (PMID 20705681)
- [Cisplatin co-treated with the compound] results in increased expression of MMP2 mRNA (PMID 20705681)
- [Cisplatin co-treated with the compound] results in increased expression of MMP3 mRNA (PMID 20705681)
- [Cisplatin co-treated with the compound] results in increased expression of MMP9 mRNA (PMID 20705681)
- Curcumin inhibits the reaction [the compound results in increased expression of MMP9 protein] (PMID 16243823)
- MOK protein affects the susceptibility to the compound (PMID 16217747)
- MRPL40 protein affects the susceptibility to the compound (PMID 16217747)
- MRPL57 protein affects the susceptibility to the compound (PMID 16217747)
- MRPS15 protein affects the susceptibility to the compound (PMID 16217747)
- MSMO1 protein affects the susceptibility to the compound (PMID 16217747)
- MT1E mRNA results in increased susceptibility to the compound (PMID 16322897)
- MT2A mRNA results in increased susceptibility to the compound (PMID 16322897)
- [the compound co-treated with Cisplatin] results in decreased expression of MUC16 protein (PMID 8751544)
- [Cisplatin co-treated with the compound] results in decreased expression of MYC mRNA (PMID 20705681)
- Curcumin inhibits the reaction [the compound results in increased expression of MYC protein] (PMID 16243823)
- MYC protein affects the susceptibility to the compound (PMID 18802399)
- [NOTCH1 protein results in decreased susceptibility to the compound] which results in increased expression of MYC protein (PMID 34048126)
- [the compound co-treated with Metformin] results in decreased expression of MYC mRNA (PMID 29309887)
- MYO5A protein results in increased susceptibility to the compound (PMID 16734730)
- [Cisplatin co-treated with the compound] results in increased expression of NAMPT mRNA (PMID 20705681)
- [Cisplatin co-treated with the compound] results in increased expression of NANOG mRNA (PMID 20705681)
- [Cisplatin co-treated with the compound] results in increased expression of NANOG protein (PMID 20705681)
- NAV3 protein affects the susceptibility to the compound (PMID 16217747)
- NCAPG protein affects the susceptibility to the compound (PMID 16217747)
- Ketoconazole inhibits the reaction [the compound promotes the reaction [NR1I2 protein binds to NCOA1 protein]] (PMID 16819505)
- the compound promotes the reaction [NR1I2 protein binds to NCOA1 protein] (PMID 16819505)
- the compound promotes the reaction [NR1I2 protein binds to NCOA3 protein] (PMID 15650019)
- NDUFA1 protein affects the susceptibility to the compound (PMID 16217747)
- NDUFA13 protein affects the susceptibility to the compound (PMID 16217747)
- NDUFA3 protein affects the susceptibility to the compound (PMID 16217747)
- NDUFB2 protein affects the susceptibility to the compound (PMID 16217747)
- NDUFB7 protein affects the susceptibility to the compound (PMID 16217747)
- NDUFS8 protein affects the susceptibility to the compound (PMID 16217747)
- [Cisplatin co-treated with the compound] results in increased expression of NES mRNA (PMID 20705681)
- NFE2L2 results in decreased susceptibility to the compound (PMID 20530669)
- Curcumin inhibits the reaction [the compound results in increased activity of NFKB1 protein] (PMID 16243823)
- [the compound co-treated with Metformin] results in decreased expression of NFKB1 mRNA (PMID 29309887)
- [the compound co-treated with Metformin] results in decreased expression of NFKB2 mRNA (PMID 29309887)
- Curcumin inhibits the reaction [the compound results in increased phosphorylation of and results in increased degradation of NFKBIA protein] (PMID 16243823)
- NKAIN1 mRNA affects the susceptibility to [the compound co-treated with Fluorouracil co-treated with Doxorubicin co-treated with Cyclophosphamide] (PMID 16896004)
- [the compound co-treated with Metformin] results in decreased expression of NOD1 mRNA (PMID 29309887)
- Aspirin inhibits the reaction [the compound results in decreased expression of NOS3 protein] (PMID 19520256)
- Cilostazol inhibits the reaction [the compound results in decreased expression of NOS3 protein] (PMID 19520256)
- NOTCH1 protein results in decreased susceptibility to the compound (PMID 34048126)
- [NOTCH1 protein results in decreased susceptibility to the compound] which results in increased expression of VIM protein (PMID 34048126)
- [NOTCH1 protein results in decreased susceptibility to the compound] which results in increased expression of ZEB1 protein (PMID 34048126)
- NPM1 protein results in decreased susceptibility to the compound (PMID 24736981)
- Ketoconazole inhibits the reaction [the compound results in increased activity of NR1I2 protein] (PMID 16819505)
- the compound binds to and results in increased activity of NR1I2 protein (PMID 14977870, 15864135, 18839173)
- [SR 12813 results in increased activity of NR1I2 protein] which results in decreased susceptibility to the compound (PMID 19746521)
- [the compound co-treated with Metformin] results in decreased expression of NRAS mRNA (PMID 29309887)
- NUDT15 protein affects the susceptibility to the compound (PMID 16217747)
- NUDT4 protein affects the susceptibility to the compound (PMID 16217747)
- NUSAP1 protein affects the susceptibility to the compound (PMID 16217747)
- [Cisplatin co-treated with the compound] results in increased expression of OGN mRNA (PMID 20705681)
- OSBPL10 protein affects the susceptibility to the compound (PMID 16217747)
- OSMR protein results in increased susceptibility to the compound (PMID 16734730)
- [Cisplatin co-treated with the compound] results in decreased expression of OSR2 mRNA (PMID 20705681)
- [Cisplatin co-treated with the compound] results in decreased expression of PAPLN mRNA (PMID 20705681)
- [3,3'-diindolylmethane co-treated with the compound] results in increased cleavage of and results in increased activity of PARP1 protein (PMID 16580691)
- alvocidib promotes the reaction [the compound results in increased cleavage of PARP1 protein] (PMID 10430095)
- [Luteolin co-treated with the compound] results in decreased expression of PARP1 protein (PMID 24525192)
- [norcantharidin co-treated with the compound] results in increased cleavage of PARP1 protein (PMID 34272796)
- the compound promotes the reaction [norcantharidin results in increased expression of PARP1 protein modified form] (PMID 34272796)
- PARP1 protein affects the susceptibility to the compound (PMID 19426673)
- [piperine analog co-treated with the compound] results in increased cleavage of PARP1 protein (PMID 37244399)
- [Resveratrol co-treated with the compound] results in increased cleavage of PARP1 protein (PMID 14749477)
- SIRT7 protein inhibits the reaction [[norcantharidin co-treated with the compound] results in increased cleavage of PARP1 protein] (PMID 34272796)
- TYMP inhibits the reaction [the compound results in increased cleavage of PARP1 protein] (PMID 15907805)
- TYMP mutant form promotes the reaction [the compound results in increased cleavage of PARP1 protein] (PMID 15492279)
- [voacamine co-treated with the compound] results in increased cleavage of PARP1 protein (PMID 34856211)
- [Cisplatin co-treated with the compound] results in increased expression of PAWR mRNA (PMID 20705681)
- PDPK1 protein results in decreased susceptibility to the compound (PMID 16782806)
- [Cisplatin co-treated with the compound] affects the expression of PI3 mRNA (PMID 20705681)
- PIK3C2A protein affects the susceptibility to the compound (PMID 16217747)
- PKD2 protein results in increased susceptibility to the compound (PMID 16734730)
- PKM protein affects the susceptibility to the compound (PMID 16217747)
- PKP2 protein results in decreased susceptibility to the compound (PMID 16734730)
- PLCE1 protein results in decreased susceptibility to the compound (PMID 16734730)
- [FV-429 compound co-treated with the compound] inhibits the reaction [Oxygen deficiency results in increased expression of PLIN2 protein] (PMID 34648812)
- [the compound co-treated with FV-429 compound co-treated with Deferoxamine] promotes the reaction [Oxygen deficiency results in increased expression of PLIN2 protein] (PMID 34648812)
- [the compound co-treated with FV-429 compound] inhibits the reaction [Oxygen deficiency results in increased expression of PLIN2 mRNA] (PMID 34648812)
- [the compound co-treated with FV-429 compound] inhibits the reaction [Oxygen deficiency results in increased expression of PLIN2 protein] (PMID 34648812)
- [pifithrin co-treated with the compound] results in increased expression of PLK1 protein (PMID 18516295)
- PLPP1 protein results in decreased susceptibility to the compound (PMID 16734730)
- PMP22 mRNA results in decreased susceptibility to the compound (PMID 16322897)
- POMZP3 protein affects the susceptibility to the compound (PMID 16217747)
- POR mRNA results in increased susceptibility to the compound (PMID 15239142)
- POSTN mRNA results in decreased susceptibility to the compound (PMID 25199881)
- [Cisplatin co-treated with the compound] results in increased expression of POU5F1 mRNA (PMID 20705681)
- [Cisplatin co-treated with the compound] results in increased expression of POU5F1 protein (PMID 20705681)
- PPIB protein affects the susceptibility to the compound (PMID 16217747)
- PPP1CB protein affects the susceptibility to the compound (PMID 16217747)
- [the compound co-treated with Metformin] results in increased expression of PRDM1 mRNA (PMID 29309887)
- PRDX2 protein affects the susceptibility to the compound (PMID 16217747)
- [Cisplatin co-treated with the compound] results in increased expression of PROM1 mRNA (PMID 20705681)
- PROM1 results in decreased susceptibility to the compound (PMID 21919130)
- PSMA4 protein affects the susceptibility to the compound (PMID 16217747)
- PSMB1 protein affects the susceptibility to the compound (PMID 16217747)
- PSMB6 protein affects the susceptibility to the compound (PMID 16217747)
- PTEN results in increased susceptibility to the compound (PMID 15548710)
- PTGES3 protein affects the susceptibility to the compound (PMID 16217747)
- Curcumin inhibits the reaction [the compound results in increased expression of PTGS2 mRNA] (PMID 16243823)
- Curcumin inhibits the reaction [the compound results in increased expression of PTGS2 protein] (PMID 16243823)
- PTGS2 protein results in decreased susceptibility to [Platinum co-treated with the compound] (PMID 16831230)
- PTPN13 protein results in increased susceptibility to the compound (PMID 16734730)
- [pifithrin co-treated with the compound] results in increased phosphorylation of RAF1 protein (PMID 18516295)
- Resveratrol inhibits the reaction [the compound results in increased phosphorylation of RAF1 protein] (PMID 12510025)
- RAMP1 mRNA affects the susceptibility to [the compound co-treated with Fluorouracil co-treated with Doxorubicin co-treated with Cyclophosphamide] (PMID 16896004)
- 2-(2-amino-3-methoxyphenyl)-4H-1-benzopyran-4-one inhibits the reaction [the compound results in increased phosphorylation of RB1 protein] (PMID 15138593)
- RBP1 protein results in increased susceptibility to the compound (PMID 16734730)
- caffeic acid phenethyl ester inhibits the reaction [the compound results in increased activity of RELA protein] (PMID 15291876)
- Curcumin inhibits the reaction [the compound results in increased activity of RELA protein] (PMID 16243823)
- [Gemcitabine co-treated with Doxorubicin co-treated with the compound] affects the localization of RELA protein (PMID 17039268)
- [Gemcitabine co-treated with Doxorubicin co-treated with the compound] results in increased expression of RELA protein (PMID 17039268)
- [the compound co-treated with Metformin] results in decreased expression of RELA mRNA (PMID 29309887)
- [the compound co-treated with Tropisetron] results in decreased expression of RELA protein (PMID 34654991)
- the compound promotes the reaction [voacamine affects the localization of RELA protein] (PMID 34856211)
- [Tretinoin co-treated with the compound] results in decreased expression of RELA protein (PMID 17701358, 18098270)
- RFX5 mRNA results in decreased susceptibility to the compound (PMID 16322897)
- RFXANK protein affects the susceptibility to the compound (PMID 16217747)
- RHOT2 protein affects the susceptibility to the compound (PMID 16217747)
- [the compound co-treated with Metformin] results in decreased expression of RIPK2 mRNA (PMID 29309887)
- RPL10 protein affects the susceptibility to the compound (PMID 16217747)
- RPL23A mRNA results in decreased susceptibility to the compound (PMID 16322897)
- RPLP1 mRNA results in decreased susceptibility to the compound (PMID 16322897)
- RPS26L protein affects the susceptibility to the compound (PMID 16217747)
- [the compound co-treated with Metformin] results in decreased expression of RPS6KB1 mRNA (PMID 29309887)
- RRM2 mRNA affects the susceptibility to [the compound co-treated with Fluorouracil co-treated with Doxorubicin co-treated with Cyclophosphamide] (PMID 16896004)
- RSRP1 protein affects the susceptibility to the compound (PMID 16217747)
- Curcumin inhibits the reaction [RTKN protein results in decreased susceptibility to the compound] (PMID 15480428)
- RTKN protein results in decreased susceptibility to the compound (PMID 15480428)
- S100P mRNA results in increased susceptibility to the compound (PMID 16322897)
- S100P protein results in increased susceptibility to the compound (PMID 18636193)
- SCG5 protein affects the susceptibility to the compound (PMID 16217747)
- SCUBE2 mRNA affects the susceptibility to [the compound co-treated with Fluorouracil co-treated with Doxorubicin co-treated with Cyclophosphamide] (PMID 16896004)
- SERPINB2 protein affects the susceptibility to the compound (PMID 16217747)
- SERPINE1 protein affects the susceptibility to the compound (PMID 16217747)
- SGCB protein affects the susceptibility to the compound (PMID 16217747)
- [Cisplatin co-treated with the compound] results in increased expression of SH2D2A mRNA (PMID 20705681)
- Aspirin inhibits the reaction [the compound results in decreased expression of SIRT1 protein] (PMID 19520256)
- Cilostazol inhibits the reaction [the compound results in decreased expression of SIRT1 protein] (PMID 19520256)
- [norcantharidin co-treated with the compound] results in decreased expression of and affects the localization of SIRT7 protein (PMID 34272796)
- [norcantharidin co-treated with the compound] results in decreased expression of SIRT7 mRNA (PMID 34272796)
- the compound promotes the reaction [norcantharidin results in decreased expression of SIRT7 mRNA] (PMID 34272796)
- the compound promotes the reaction [norcantharidin results in decreased expression of SIRT7 protein] (PMID 34272796)
- SKIC8 protein affects the susceptibility to the compound (PMID 16217747)
- SKP2 protein affects the susceptibility to the compound (PMID 16217747)
- SLC12A2 protein results in decreased susceptibility to the compound (PMID 16734730)
- SLC22A3 protein affects the susceptibility to the compound (PMID 16217747)
- SLC22A7 protein results in increased transport of the compound (PMID 15901346)
- SLC67A1 protein results in decreased susceptibility to the compound (PMID 16734730)
- [Cisplatin co-treated with the compound] results in decreased expression of SMAD3 mRNA (PMID 20705681)
- [Cisplatin co-treated with the compound] results in increased expression of SMC3 mRNA (PMID 20705681)
- [Cisplatin co-treated with the compound] affects the expression of SMOC1 mRNA (PMID 20705681)
- SNAPC1 protein results in increased susceptibility to the compound (PMID 16734730)
- SNRNP25 protein affects the susceptibility to the compound (PMID 16217747)
- SNRPA1 protein affects the susceptibility to the compound (PMID 16217747)
- SNX10 protein affects the susceptibility to the compound (PMID 16217747)
- Acetylcysteine affects the reaction [SOD2 protein results in decreased susceptibility to the compound] (PMID 18594523)
- bisindolylmaleimide I inhibits the reaction [the compound results in increased expression of SOD2 mRNA] (PMID 9852137)
- calphostin C inhibits the reaction [the compound results in increased expression of SOD2 mRNA] (PMID 9852137)
- Cycloheximide promotes the reaction [the compound results in increased expression of SOD2 mRNA] (PMID 9852137)
- Dactinomycin inhibits the reaction [the compound results in increased expression of SOD2 mRNA] (PMID 9852137)
- Glutathione affects the reaction [SOD2 protein results in decreased susceptibility to the compound] (PMID 18594523)
- SOD2 protein results in decreased export of the compound (PMID 32201199)
- SOD2 protein results in decreased susceptibility to the compound (PMID 18594523, 32201199)
- Tetradecanoylphorbol Acetate inhibits the reaction [the compound results in increased expression of SOD2 mRNA] (PMID 9852137)
- [Cisplatin co-treated with the compound] results in increased expression of SOX2 mRNA (PMID 20705681)
- SP140 protein affects the susceptibility to the compound (PMID 16217747)
- [Cisplatin co-treated with the compound] results in decreased expression of SPARC mRNA (PMID 20705681)
- [Cisplatin co-treated with the compound] results in decreased expression of SPOCK1 mRNA (PMID 20705681)
- [Cisplatin co-treated with the compound] results in increased expression of SPOCK2 mRNA (PMID 20705681)
- [FV-429 compound co-treated with the compound] inhibits the reaction [Oxygen deficiency results in increased expression of SREBF1 protein] (PMID 34648812)
- [the compound co-treated with FV-429 compound co-treated with Deferoxamine] promotes the reaction [Oxygen deficiency results in increased expression of SREBF1 protein] (PMID 34648812)
- [the compound co-treated with FV-429 compound] inhibits the reaction [Oxygen deficiency results in increased expression of SREBF1 mRNA] (PMID 34648812)
- [the compound co-treated with FV-429 compound] inhibits the reaction [Oxygen deficiency results in increased expression of SREBF1 protein] (PMID 34648812)
- SRGN protein affects the susceptibility to the compound (PMID 16217747)
- SRI protein results in decreased susceptibility to the compound (PMID 18423116)
- SRPRA protein affects the susceptibility to the compound (PMID 16217747)
- Luteolin promotes the reaction [the compound results in decreased phosphorylation of STAT3 protein] (PMID 24525192)
- Nicotine inhibits the reaction [the compound results in decreased activity of STAT3 protein] (PMID 20106947)
- the compound promotes the reaction [Luteolin results in decreased phosphorylation of STAT3 protein] (PMID 24525192)
- STAT3 protein results in decreased susceptibility to the compound (PMID 20106947)
- STC1 protein affects the susceptibility to the compound (PMID 16217747)
- STMN1 affects the susceptibility to the compound (PMID 17172428)
- SUCLA2 protein affects the susceptibility to the compound (PMID 16217747)
- TAF1 protein affects the susceptibility to the compound (PMID 37132394)
- TAPBP protein affects the susceptibility to the compound (PMID 38992170)
- TDG protein affects the susceptibility to the compound (PMID 16217747)
- [Decitabine results in decreased activity of TERT protein] which results in increased susceptibility to the compound (PMID 18021753)
- [Tretinoin co-treated with the compound] results in decreased expression of TERT protein (PMID 17701358, 18098270)
- TFAP2A protein results in increased susceptibility to the compound (PMID 16204029)
- TFF1 mRNA results in increased susceptibility to the compound (PMID 16322897)
- TFPI2 protein affects the susceptibility to the compound (PMID 16217747)
- TGFBI mRNA results in decreased susceptibility to the compound (PMID 25199881)
- THBD protein results in decreased susceptibility to the compound (PMID 27474498)
- THNSL2 mRNA affects the susceptibility to [the compound co-treated with Fluorouracil co-treated with Doxorubicin co-treated with Cyclophosphamide] (PMID 16896004)
- TIA1 protein affects the susceptibility to the compound (PMID 16217747)
- TIMM13 protein affects the susceptibility to the compound (PMID 16217747)
- [Cisplatin co-treated with the compound] results in increased expression of TIMP1 mRNA (PMID 20705681)
- [Cisplatin co-treated with the compound] results in increased expression of TIMP4 mRNA (PMID 20705681)
- TJP3 protein results in decreased susceptibility to the compound (PMID 16734730)
- [the compound co-treated with Metformin] results in increased expression of TLR1 mRNA (PMID 29309887)
- [the compound co-treated with Metformin] results in increased expression of TLR2 mRNA (PMID 29309887)
- [the compound co-treated with Metformin] results in increased expression of TLR3 mRNA (PMID 29309887)
- [the compound co-treated with Metformin] results in decreased expression of TLR4 mRNA (PMID 29309887)
- [the compound co-treated with Metformin] results in increased expression of TLR5 mRNA (PMID 29309887)
- [the compound co-treated with Metformin] results in increased expression of TLR6 mRNA (PMID 29309887)
- [the compound co-treated with Metformin] results in increased expression of TLR7 mRNA (PMID 29309887)
- [the compound co-treated with Metformin] results in increased expression of TLR8 mRNA (PMID 29309887)
- TMEM134 protein affects the susceptibility to the compound (PMID 16217747)
- TMEM135 protein affects the susceptibility to the compound (PMID 16217747)
- TMEM168 protein affects the susceptibility to the compound (PMID 16217747)
- TMEM243 mRNA results in decreased susceptibility to the compound (PMID 15556294)
- TMEM59 protein affects the susceptibility to the compound (PMID 16217747)
- [Cisplatin co-treated with the compound] affects the expression of TNC mRNA (PMID 20705681)
- [the compound co-treated with Metformin] results in decreased expression of TNF mRNA (PMID 29309887)
- the compound inhibits the reaction [Colchicine inhibits the reaction [TNF protein results in increased expression of VCAM1 mRNA]] (PMID 11154858)
- the compound inhibits the reaction [Colchicine inhibits the reaction [TNF protein results in increased expression of VCAM1 protein]] (PMID 11154858)
- the compound inhibits the reaction [Griseofulvin inhibits the reaction [TNF protein results in increased expression of VCAM1 mRNA]] (PMID 11154858)
- the compound inhibits the reaction [Griseofulvin inhibits the reaction [TNF protein results in increased expression of VCAM1 protein]] (PMID 11154858)
- [Tretinoin co-treated with the compound] results in decreased expression of TNF protein (PMID 18098270)
- Cycloheximide inhibits the reaction [the compound results in increased expression of TNFRSF10A protein] (PMID 11212279)
- [the compound co-treated with Metformin] results in decreased expression of TNFRSF10A mRNA (PMID 29309887)
- Cycloheximide inhibits the reaction [the compound results in increased expression of TNFRSF10B protein] (PMID 11212279)
- [the compound co-treated with Metformin] results in decreased expression of TNFRSF10B mRNA (PMID 29309887)
- [the compound co-treated with Metformin] results in decreased expression of TNFRSF1A mRNA (PMID 29309887)
- [the compound co-treated with Metformin] results in decreased expression of TNFRSF21 mRNA (PMID 29309887)
- [the compound co-treated with Metformin] results in increased expression of TNFRSF25 mRNA (PMID 29309887)
- [Cisplatin co-treated with the compound] results in decreased expression of TNFRSF8 mRNA (PMID 20705681)
- [the compound co-treated with Metformin] results in decreased expression of TNFRSF9 mRNA (PMID 29309887)
- TNNT1 protein affects the susceptibility to the compound (PMID 38095131)
- TOP2A mRNA results in increased susceptibility to the compound (PMID 16322897)
- TOP2A results in decreased susceptibility to [Cisplatin co-treated with the compound] (PMID 11325482)
- Cholestanols inhibits the reaction [the compound results in increased expression of TP53 protein] (PMID 33422634)
- [Doxorubicin co-treated with the compound] results in increased expression of TP53 protein (PMID 16168113)
- Fluorouracil promotes the reaction [[Doxorubicin co-treated with the compound] results in increased expression of TP53 protein] (PMID 16168113)
- Glucosides inhibits the reaction [the compound results in increased expression of TP53 protein] (PMID 33422634)
- Nicotine inhibits the reaction [the compound results in increased expression of TP53 protein] (PMID 16601104)
- [the compound co-treated with Carboplatin co-treated with Gallic Acid] results in increased expression of TP53 mRNA (PMID 33002289)
- [the compound co-treated with Carboplatin co-treated with Gallic Acid] results in increased expression of TP53 protein (PMID 33002289)
- [the compound co-treated with Carboplatin] results in increased expression of TP53 mRNA (PMID 33002289)
- [the compound co-treated with Carboplatin] results in increased expression of TP53 protein (PMID 33002289)
- [the compound co-treated with Gallic Acid] results in increased expression of TP53 mRNA (PMID 33002289)
- [the compound co-treated with Gallic Acid] results in increased expression of TP53 protein (PMID 33002289)
- the compound inhibits the reaction [TP53 gene mutant form results in decreased susceptibility to Platinum Compounds] (PMID 12440809)
- [PD168393 co-treated with the compound] results in increased expression of TP53 protein (PMID 16413505)
- TP53 protein results in decreased susceptibility to the compound (PMID 15990222, 16734730)
- [the compound co-treated with Metformin] results in decreased expression of TRADD mRNA (PMID 29309887)
- [the compound co-treated with Metformin] results in decreased expression of TRAF2 mRNA (PMID 29309887)
- [the compound co-treated with Metformin] results in decreased expression of TRAF3 mRNA (PMID 29309887)
- [the compound co-treated with Metformin] results in decreased expression of TRAF4 mRNA (PMID 29309887)
- TRIM2 protein affects the susceptibility to the compound (PMID 16217747)
- TUBB mRNA results in increased susceptibility to the compound (PMID 15239142)
- [the compound co-treated with doxifluridine] affects the expression of TYMP mRNA (PMID 18630517)
- [Doxorubicin co-treated with the compound] results in decreased expression of TYMS protein (PMID 16168113)
- Fluorouracil inhibits the reaction [[Doxorubicin co-treated with the compound] results in decreased expression of TYMS protein] (PMID 16168113)
- [the compound co-treated with doxifluridine] affects the expression of TYMS mRNA (PMID 18630517)
- TYMS gene polymorphism results in increased susceptibility to [Leucovorin co-treated with Fluorouracil co-treated with Cisplatin co-treated with the compound] (PMID 16424979)
- UBE2L6 protein affects the susceptibility to the compound (PMID 16217747)
- UNG protein affects the susceptibility to the compound (PMID 16217747)
- UROD protein results in decreased susceptibility to the compound (PMID 21270338)
- VAMP8 protein affects the susceptibility to the compound (PMID 16217747)
- VCAM1 protein affects the susceptibility to the compound (PMID 16217747)
- [Cisplatin co-treated with the compound] results in increased expression of VEGFA mRNA (PMID 20705681)
- Curcumin inhibits the reaction [the compound results in increased expression of VEGFA protein] (PMID 16243823)
- VEGFC mRNA results in increased susceptibility to [the compound co-treated with Epirubicin co-treated with CMF regimen] (PMID 23146280)
- [Cisplatin co-treated with the compound] results in increased expression of VEGFD mRNA (PMID 20705681)
- VIT mRNA results in increased susceptibility to the compound (PMID 25199881)
- WIF1 protein results in increased susceptibility to the compound (PMID 15389810)
- [the compound co-treated with FV-429 compound] inhibits the reaction [Oxygen deficiency results in increased expression of WNT3A protein] (PMID 34648812)
- WRAP73 protein affects the susceptibility to the compound (PMID 16217747)
- WSB2 protein affects the susceptibility to the compound (PMID 16217747)
- [the compound co-treated with Metformin] results in decreased expression of XBP1 mRNA (PMID 29309887)
- Curcumin inhibits the reaction [the compound results in increased expression of XIAP protein] (PMID 16243823)
- ZFP36L2 protein affects the susceptibility to the compound (PMID 16217747)
- ZNF552 mRNA affects the susceptibility to [the compound co-treated with Fluorouracil co-treated with Doxorubicin co-treated with Cyclophosphamide] (PMID 16896004)

Effects on cell and tissue processes:
- the compound results in increased activation of protein kinase C activity, in Lung, Cell Line, Tumor (PMID 9852137)
- the compound results in increased alpha-tubulin acetylation, in MCF-7 Cells (PMID 29679549)
- AKT1 protein affects the reaction [the compound results in increased apoptotic DNA fragmentation], in Ovary, Tumor Cells, Cultured (PMID 10075725)

Compound: Paclitaxel (MeSH D017239)
